4-hydroxyeicosasphinganine 1-phosphate + H2O = (4R)-hydroxyeicosasphinganine + phosphate
Rhea reaction RHEA:33379

Participants:
- 4-hydroxyeicosasphinganine 1-phosphate [C20 phytosphingosine 1-phosphate(1−)]: CHEBI:64884; formula C20H43NO6P, charge -1; SMILES CCCCCCCCCCCCCCCC[C@@H](O)[C@@H](O)[C@@H]([NH3+])COP(=O)([O-])[O-]
- H2O [water]: CHEBI:15377; formula H2O, charge 0; SMILES O
- (4R)-hydroxyeicosasphinganine [C20 phytosphingosine(1+)]: CHEBI:64885; formula C20H44NO3, charge 1; SMILES CCCCCCCCCCCCCCCC[C@@H](O)[C@@H](O)[C@@H]([NH3+])CO
- phosphate [hydrogenphosphate]: CHEBI:43474; formula HO4P, charge -2; SMILES O=P([O-])([O-])O
Reaction SMILES (left to right): CCCCCCCCCCCCCCCC[C@@H](O)[C@@H](O)[C@@H]([NH3+])COP(=O)([O-])[O-].[H]O[H]>>CCCCCCCCCCCCCCCC[C@@H](O)[C@@H](O)[C@@H]([NH3+])CO.O=P([O-])([O-])O
Status: approved, chemically balanced.

Literature: PMID:11795842
